brain morphogenesis enabled by pgap3 (D. rerio)
Organism: Danio rerio
Type: Gene Ontology causal activity model

Activities:
1. activity of pgap3 [mutant phenotype: PMID 32726939]
   is causally upstream of or within brain morphogenesis [mutant phenotype: PMID 32726939]

Gene products: pgap3